Category: True Hermaphroditism (disorder)
Organism: Homo sapiens
Source: DisGeNet, disease

Members (3):
1. NR5A1, SOX9, SRY